Kinetic measurements of one enzymatic reaction
Bacillus subtilis: alpha-N-arabinofuranosidase (EC 3.2.1.55), abf2 (P94552). Source: Two distinct arabinofuranosidases contribute to arabino-oligosaccharide degradation in Bacillus subtilis (PMID 18757805).
  forward direction; recombinant; pH 6.6, 37 °C; kcat/Km(Arabinoxylan) 9800 M^-1 s^-1, kcat 2.3 ± 0.04 s^-1, Km(Arabinoxylan) 0.00023 ± 7e-06 M
Bifidobacterium longum: alpha-N-arabinofuranosidase (EC 3.2.1.55), abfB (Q841V6). Source: Purification and functional characterization of a novel alpha-L-arabinofuranosidase from Bifidobacterium longum B667 (PMID 12957891).
  forward direction; rate law Michaelis-Menten; recombinant; pH 6, 45 °C; concentration(Arabinoxylan) 0.1 to 20 mg/ml, Km(Arabinoxylan) 21.42 mg/ml, Vmax 2.033e-05 mol s^-1 g^-1
Hordeum vulgare: alpha-N-arabinofuranosidase (EC 3.2.1.55), Q9ATV8. Source: Barley arabinoxylan arabinofuranohydrolases: purification, characterization and determination of primary structures from cDNA clones (PMID 11336650).
  forward direction; rate law Michaelis-Menten; pH 4.3, 37 °C; Km(Arabinoxylan) 9 mg/ml, kcat/Km(Arabinoxylan) 0.76 l g^-1 s^-1, concentration(Arabinoxylan) 0 to 5 mg/ml, kcat 6.9 s^-1

Reaction: H2O + Arabinoxylan <-> L-Arabinose + Arabinoxylan (SABIO-RK)